Pathway: lanosterol biosynthesis
Organism: Phoma sp. (strain ATCC 20986 / MF5453)

Class: Terpene metabolism

Sub-pathway: lanosterol from farnesyl diphosphate
Step 1 of 3: Squalene synthase R6, gene R6, UniProt A0A3G1DJL2, EC 2.5.1.21
  2 (2E,6E)-farnesyl diphosphate + NADPH + H(+) = squalene + 2 diphosphate + NADP(+) [RHEA:32295]
  2 (2E,6E)-farnesyl diphosphate + NADH + H(+) = squalene + 2 diphosphate + NAD(+) [RHEA:32299]
  Cofactors: Mg(2+)
  Location: Membrane; Single-pass membrane protein
  Evidence for the pathway: by similarity
